Type: small molecule
Organism: Homo sapiens

Targets:
1. [this small molecule] up-regulates the activity of SPOP by binding. PMID 18218622
2. [this small molecule] up-regulates the quantity of 1-phosphatidyl-1D-myo-inositol 4,5-bisphosphate(5-) (small molecule) as its precursor. PMID 9367159

Regulator: 1-phosphatidyl-1D-myo-inositol 5-phosphate(3-)
Identifier: CHEBI:57795